# N-acylmannosamine kinase
KEGG ortholog K00885
Symbol: nanK
EC: 2.7.1.60

[Reactions catalysed]
- ATP + N-Acetyl-D-mannosamine <=> ADP + N-Acetyl-D-mannosamine 6-phosphate (R02705)

[Pathways]
- Amino sugar and nucleotide sugar metabolism (map00520)
- O-Antigen nucleotide sugar biosynthesis (map00541)
- Metabolic pathways (map01100)

[Functional classification]
- Enzymes > 2. Transferases > 2.7  Transferring phosphorus-containing groups > 2.7.1  Phosphotransferases with an alcohol group as acceptor > 2.7.1.60  N-acylmannosamine kinase

[Genes in model organisms]
- Escherichia coli K-12 MG1655: nanK

[Cross-references]
- COG: COG1940
- GO: 0009384

[References]
- Plumbridge J and Vimr E. Convergent pathways for utilization of the amino sugars N-acetylglucosamine, N-acetylmannosamine, and N-acetylneuraminic acid by Escherichia coli. J Bacteriol 181:47-54 (1999) PMID:9864311
